Possible Homo sapiens genes, matched automatically to the figure's text: AN, PYY, PYCR1, THRB
Possible Mus musculus genes, matched automatically to the figure's text: nt, Pyy, Pycr1, Thrb

Caption: MiRNA:mRNA integrated network and proline biosynthesis in preneoplastic nodules following T3 treatment (A) IPA analysis of Nrf2 oxidative stress response pathway in T3 treated nodules vs. untreated nodules; (B) IPA analysis of Oxidative Phosphorylation pathway in T3-treated nodules vs. untreated nodules; (C) Results of NGS analysis showing fold change of the key genes involved in proline metabolism: Pycr1, Aldh18a1 and Prodh2. P-adjusted value = 0.05 and FC ± 1.5; (D) qRT-PCR analysis of the expression of PYCR1 and ALDH18a1 in HepG2 cells not transduced (PLVX) or transduced with THRB and treated (T3) or not (NT) for 48 hours with 100nM T3. MiRNA expression was calculated as fold change using the 2-ΔΔCt method and RNU48 as endogenous control. Student t-test: *P < 0.05; **P<0.01. Values are expressed as mean ± SD.
Paper: mRNA-miRNA networks identify metabolic pathways associated to the anti-tumorigenic effect of thyroid hormone on preneoplastic nodules and hepatocellular carcinoma. Marina Serra, et al. Front Oncol. 2022;12:941552. PMC9530455, F4
Pathway figure: mRNA-miRNA networks identify metabolic pathways associated to the anti-tumorigenic effect of thyroid hormone on preneoplastic nodules and hepatocellular carcinoma
